Pathway: terpenoid biosynthesis
Organism: Artemisia annua (Sweet wormwood)

Class: Secondary metabolite biosynthesis

Member: (E)-beta-farnesene synthase, gene CASC125, UniProt Q9FXY7, EC 4.2.3.47
  (2E,6E)-farnesyl diphosphate = (E)-beta-farnesene + diphosphate [RHEA:27425] PMID:15896363
  Cofactors: Mg(2+), Co(2+), Mn(2+)
  Regulation: Strongly inhibited by manganese at concentration higher than 20 uM.
  Location: Cytoplasm
  Function: Sesquiterpene cyclase catalyzing the production of beta-farnesene from farnesyl diphosphate. Unable to use geranyl diphosphate as substrate.
Member: Epi-cedrol synthase, gene ECS1, UniProt Q9LLR9, EC 4.2.3.39
  (2E,6E)-farnesyl diphosphate + H2O = epi-cedrol + diphosphate [RHEA:26115]
  Cofactors: Mg(2+), Mn(2+)
  Regulation: Inhibited by high concentration of manganese.
  Function: Sesquiterpene cyclase catalyzing the production of 8-epi-cedrol. Able to convert geranyl diphosphate to monoterpens. Can use farnesyl diphosphate or geranyl diphosphate as substrates, but not geranylgeranyl diphosphate. Probably not involved in artemisinin biosynthesis.
Member: R-linalool synthase QH1, chloroplastic, gene QH1, UniProt Q9SPN0, EC 4.2.3.26
  (2E)-geranyl diphosphate + H2O = (R)-linalool + diphosphate [RHEA:15809] PMID:10562427
  Cofactors: Mg(2+)
  Location: Plastid, chloroplast
  Function: Monoterpene synthase that catalyzes the formation of (3R)-linalool from geranyl diphosphate, but not from isopentenyl diphosphate, dimethylallyl diphosphate, chrysanthemyl diphosphate, farnesyl diphosphate, (+)-copalyl diphosphate or geranylgeranyl diphosphate.
Member: R-linalool synthase QH5, chloroplastic, gene QH5, UniProt Q9SPN1, EC 4.2.3.26
  (2E)-geranyl diphosphate + H2O = (R)-linalool + diphosphate [RHEA:15809] PMID:10562427
  Cofactors: Mg(2+), Mn(2+), K(+)
  Location: Plastid, chloroplast
  Evidence for the pathway: experimental (PMID:10562427)
Member: (-)-beta-pinene synthase, chloroplastic, gene QH6, UniProt Q94G53, EC 4.2.3.120
  (2E)-geranyl diphosphate = (1S,5S)-beta-pinene + diphosphate [RHEA:25496] PMID:12226526
  Cofactors: Mg(2+), Mn(2+)
  Location: Plastid, chloroplast
